Organism: Photobacterium profundum (strain SS9)

Member: Apolipoprotein N-acyltransferase, gene lnt (PBPRA2882), UniProt Q6LNA1, EC 2.3.1.269
  N-terminal S-1,2-diacyl-sn-glyceryl-L-cysteinyl-[lipoprotein] + a glycerophospholipid = N-acyl-S-1,2-diacyl-sn-glyceryl-L-cysteinyl-[lipoprotein] + a 2-acyl-sn-glycero-3-phospholipid + H(+) [RHEA:48228]
  Location: Cell inner membrane; Multi-pass membrane protein
  Function: Catalyzes the phospholipid dependent N-acylation of the N-terminal cysteine of apolipoprotein, the last step in lipoprotein maturation.
  Evidence for the pathway: by sequence model

Pathway: lipoprotein biosynthesis (N-acyl transfer) (protein modification) in Photobacterium profundum (strain SS9).
